Organism: Desulforamulus reducens (strain ATCC BAA-1160 / DSM 100696 / MI-1) (Desulfotomaculum reducens)

Member: Glycogen synthase, gene glgA (Dred_1457), UniProt A4J4I4, EC 2.4.1.21
  [(1->4)-alpha-D-glucosyl](n) + ADP-alpha-D-glucose = [(1->4)-alpha-D-glucosyl](n+1) + ADP + H(+) [RHEA:18189]
  Evidence for the pathway: by sequence model
Member: Glucose-1-phosphate adenylyltransferase, gene glgC (Dred_1455), UniProt A4J4I2, EC 2.7.7.27
  alpha-D-glucose 1-phosphate + ATP + H(+) = ADP-alpha-D-glucose + diphosphate [RHEA:12120]
  Evidence for the pathway: by sequence model

Pathway: glycogen biosynthesis (glycan biosynthesis) in Desulforamulus reducens (strain ATCC BAA-1160 / DSM 100696 / MI-1) (Desulfotomaculum reducens).
